Accumulation of unfolded proteins results in the UPR
Recent Advances in Engineering the Unfolded Protein Response in Recombinant Chinese Hamster Ovary Cell Lines. Dyllan Rives, et al. Int J Mol Sci. 2025 Aug;26(15). PMC12346540, F1

Accumulation of unfolded proteins results in the UPR. After translation, proteins that are properly folded are secreted (route 1: Secretion), while misfolded proteins are broken down in order to recycle important amino acids for continued production of other proteins (route 2: ERAD). Stress in the ER occurs when misfolded proteins accumulate. When the chaperone BIP binds misfolded proteins, a downstream transcription cascade (route 3: UPR) is initiated to either relieve burdens on the ER or activate apoptotic pathways if the former cannot be achieved. Italics within the nucleus represent the promoter elements bound by each transcription factor. Previously undefined abbreviations: IRE1-dependent decay (RIDD); site-1 and site-2 proteases (S1P and S2P, respectively). Figure created with BioRender.com

Automatic matches of the figure's words to Homo sapiens gene names (unchecked): PTMS, ATF4, ATF6, XBP1, EIF2A
